Reaction: Acetyl-CoA + Fumarate <-> Acetate + Fumaryl-CoA (SABIO-RK)
MetaNetX Reaction: MNXR172263

Acetobacter aceti: succinyl-CoA:acetate CoA-transferase (EC 2.8.3.18).
  - Acetyl-CoA + Fumarate => Fumaryl-CoA + Acetate; rate law Michaelis-Menten; recombinant; pH 8, 25 °C; concentration(Acetyl-CoA) 0.001 M, kcat 0.89 s^-1, Km(Fumarate) 0.0054 M, kcat/Km(Fumarate) 160 M^-1 s^-1